Pyridoxine 5'-phosphate biosynthesis in Bradyrhizobium diazoefficiens (strain JCM 10833 / BCRC 13528 / IAM 13628 / NBRC 14792 / USDA 110)

Class: Cofactor biosynthesis

Sub-pathway: pyridoxine 5'-phosphate from D-erythrose 4-phosphate
Step 4 of 5: 4-hydroxythreonine-4-phosphate dehydrogenase, gene pdxA (bll4103), UniProt Q89MT9, EC 1.1.1.262
  4-(phosphooxy)-L-threonine + NAD(+) = 3-amino-2-oxopropyl phosphate + CO2 + NADH [RHEA:32275]
  Cofactors: Zn(2+), Mg(2+), Co(2+)
  Location: Cytoplasm
  Function: Catalyzes the NAD(P)-dependent oxidation of 4-(phosphooxy)-L-threonine (HTP) into 2-amino-3-oxo-4-(phosphooxy)butyric acid which spontaneously decarboxylates to form 3-amino-2-oxopropyl phosphate (AHAP).
  Evidence for the pathway: by sequence model
Step 5 of 5: Pyridoxine 5'-phosphate synthase, gene pdxJ (bll5064), UniProt O69158, EC 2.6.99.2
  3-amino-2-oxopropyl phosphate + 1-deoxy-D-xylulose 5-phosphate = pyridoxine 5'-phosphate + phosphate + 2 H2O + H(+) [RHEA:15265]
  Location: Cytoplasm
  Evidence for the pathway: by sequence model
